CYTH3 (Homo sapiens): relations recorded in Comparative Toxicogenomics Database
Gene-to-gene relations here were derived automatically, often by joining two papers through a shared chemical. They need not mean that one gene acts on the other.

CYTH3 has its expression controlled by NOG [PMID 27188386].
CYTH3 has its state changed by AQP7 [PMID 11972053, 32406909]; AQP9 [PMID 11972053, 19341753, 32406909]; AS3MT [PMID 28537708, 32406909]; CTSL [PMID 23968587, 32406909]; GSTO1 [PMID 16930657, 32406909]; PNP [PMID 12928150, 19248796, 32406909]; SLCO1B1 [PMID 16479312, 32406909].
CYTH3 is affected by (-)-epigallocatechin 3-gallate [PMID 22079256]; 5-fluorouracil [PMID 15585135, 16803524]; aflatoxin B1 [PMID 21641981, 30157460]; all-trans-retinoic acid [PMID 33167477]; arsenite(3-) [PMID 32406909]; benzo[a]pyrene [PMID 22316170, 27901495]; benzo[a]pyrene diol epoxide I [PMID 19150397]; bisphenol A [PMID 25047013, 25181051]; bisphenol F [PMID 31601247]; copper(II) sulfate [PMID 19549813]; cyclosporin A [PMID 25562108]; cylindrospermopsin [PMID 24921660]; dexamethasone [PMID 25047013]; dorsomorphin [PMID 27188386]; fulvestrant [PMID 31601247]; genistein [PMID 16705744]; kojic acid [PMID 16595896]; mercury dibromide [PMID 26272509, 27188386]; methotrexate [PMID 24449571]; methylmercury chloride [PMID 28001369]; p-chloromercuribenzoic acid [PMID 26272509, 27188386]; paracetamol [PMID 22230336, 29067470, 33387578]; phenobarbital [PMID 19159669]; phenylmercury acetate [PMID 26272509, 27188386]; potassium chromate [PMID 22079256].
CYTH3 is affected by sunitinib [PMID 31533062]; temozolomide [PMID 31758290]; trichostatin A [PMID 28542535]; urethane [PMID 28818685].
CYTH3 is in a complex with G3BP1.